MNXR132189: cyclomaltodextrin glucanotransferase

Reaction: alpha-maltotetraose (MNXM1104617) + 4-Nitrophenyl-alpha-D-maltoheptaoside-4,6-O-ethylidene (MNXM162906) = ethanol (MNXM1108092) + 4-Nitrophenyl-maltodextrin (MNXM163200)
Not balanced or not checked.
Compounds:
- alpha-maltotetraose (MNXM1104617; chebi:61988), C24H42O21, charge 0, SMILES OC[C@H]1O[C@H](O[C@H]2[C@H](O)[C@@H](O)[C@@H](O[C@H]3[C@H](O)[C@@H](O)[C@@H](O[C@H]4[C@H](O)[C@@H](O)[C@@H](O)O[C@@H]4CO)O[C@@H]3CO)O[C@@H]2CO)[C@H](O)[C@@H](O)[C@@H]1O
- 4-Nitrophenyl-alpha-D-maltoheptaoside-4,6-O-ethylidene (MNXM162906; sabiorkM:20926)
- ethanol (MNXM1108092; chebi:16236), C2H6O, charge 0, SMILES CCO
- 4-Nitrophenyl-maltodextrin (MNXM163200; sabiorkM:25568)
EC numbers: 2.4.1.19 (cyclomaltodextrin glucanotransferase)

The same reaction in each source database:
- SABIO-RK 13631: Maltotetraose + 4-Nitrophenyl-alpha-D-maltoheptaoside-4,6-O-ethylidene = Ethanol + 4-Nitrophenyl-maltodextrin
